SynGO synapse annotation of Plekha5
GO-CAM causal activity model. Organism: Mus musculus.
Rationale: This protein shows biochemical enrichment in the PSD fraction of mouse hippocampus, cortex and cerebellum (sTable 1) and co-localizes with HOMER1 in 3D-SIM microscopy of mouse primary hippocampal neurons. 16/10/2017 Pim - Homer1 is used as a marker of the postsynapse. Antibodies used: anti-HOMER1 (1 in 1000, cat. no. 160 004, Synaptic systems) anti-PLEKHA5 (1 in 250, cat. no. sc-390311, Santa cruz). Experimental description: Materials and Methods, Preparation of cellular sub-fractions: "Subcellular fractions were prepared from 3-month-old C57BL6 mice as described in 41"

Annotated activities:
1. activity of Plekha5 [PMID 28935861]
   occurs in: postsynaptic density (part of glutamatergic synapse (part of hippocampal formation)) [PMID 28935861]

Gene products: Plekha5